Regulon: DVU3023 regulon
Species: Desulfovibrio magneticus RS-1
Database: RegPrecise 3
Biological process: Lactate utilization
Effector: Lactate
Regulator family: Fis
Regulator locus tag: DMR_20080
Regulog: DVU3023 - Desulfovibrionales
Regulator type: Transcription factor
Size: 8 genes in 1 operons
Method: comparative genomics reconstruction; positions are relative to the first gene's start codon

Regulated operons:
Operon por-glcD-glcF-DMR_20040-DMR_20030-DMR_20020-lldG-lldEF
  Sites: AGTCCCCTTTTCCAGACT at -442 (score 5); AGTCTGAAAAACCAGACT at -279 (score 4.8); TGTCTGAAAAACCAGACT at -252 (score 4.9); CATCCGATTTCCCGGATG at -172 (score 4.4)
  por (DMR_20070): Pyruvate-flavodoxin oxidoreductase (EC 1.2.7.-)
  glcD (DMR_20060): Glycolate dehydrogenase (EC 1.1.99.14), subunit GlcD
  glcF (DMR_20050): Glycolate dehydrogenase (EC 1.1.99.14), iron-sulfur subunit GlcF
  DMR_20040: CoA-binding domain protein
  DMR_20030: BioD-like N-terminal domain of phosphotransacetylase
  DMR_20020: L-lactate permease
  lldG (DMR_20010): L-lactate dehydrogenase, hypothetical protein subunit LldG
  lldEF (DMR_20000): L-lactate dehydrogenase, Fe-S oxidoreductase subunit LldE / L-lactate dehydrogenase, Iron-sulfur cluster-binding subunit LldF
